Curated chemical-gene interactions, Comparative Toxicogenomics Database
Organism: Penaeus indicus

The compound results in increased activity of protein:
- GSR (PMID 21944956)

Effects on cell and tissue processes:
- the compound results in increased glutathione peroxidase activity (PMID 21944956)
- the compound results in decreased glutathione transferase activity (PMID 21944956)

Compound: Copper (MeSH D003300)
